lead acetate (part 4 of 6)
Mus musculus, Comparative Toxicogenomics Database, MeSH C008261

- lead acetate results in decreased cell redox homeostasis, in Testis (PMID 36088639)
- lead acetate results in decreased cell redox homeostasis, in Spermatozoa (PMID 36088639)
- [lead acetate results in decreased cell redox homeostasis] which results in decreased abundance of Antioxidants, in Testis (PMID 36088639)
- [lead acetate results in decreased cell redox homeostasis] which results in decreased abundance of Antioxidants, in Spermatozoa (PMID 36088639)
- [S-allylcysteine co-treated with Clotrimazole] inhibits the reaction [lead acetate results in decreased cell redox homeostasis], in Erythrocytes (PMID 22033380)
- S-allylcysteine inhibits the reaction [lead acetate results in decreased cell redox homeostasis], in Erythrocytes (PMID 22033380)
- [lead acetate results in increased abundance of Lead] which affects cellular calcium ion homeostasis, in Kidney Tubules, Collecting, Cell Line, Transformed (PMID 39153536)
- [[lead acetate results in increased abundance of Lead] which affects cellular calcium ion homeostasis] which results in increased abundance of Calcium, in Kidney Tubules, Collecting, Cell Line, Transformed, Intracellular Space (PMID 39153536)
- Oxalic Acid affects the reaction [[[lead acetate results in increased abundance of Lead] which affects cellular calcium ion homeostasis] which results in increased abundance of Calcium], in Kidney Tubules, Collecting, Cell Line, Transformed, Intracellular Space (PMID 39153536)
- [Oxalic Acid affects the reaction [[[lead acetate results in increased abundance of Lead] which affects cellular calcium ion homeostasis] which results in increased abundance of Calcium]] which results in increased secretion of Calcium Oxalate, in Kidney Tubules, Collecting, Cell Line, Transformed, Extracellular Fluid (PMID 39153536)
- Thapsigargin inhibits the reaction [[Oxalic Acid affects the reaction [[[lead acetate results in increased abundance of Lead] which affects cellular calcium ion homeostasis] which results in increased abundance of Calcium]] which results in increased secretion of Calcium Oxalate], in Kidney Tubules, Collecting, Cell Line, Transformed, Extracellular Fluid (PMID 39153536)
- [cupric chloride results in increased abundance of Copper] promotes the reaction [[[lead acetate results in increased abundance of Lead] which affects cellular copper ion homeostasis] which results in increased abundance of Copper], in Neurons, Cell Line, Transformed (PMID 40010429)
- [lead acetate results in increased abundance of Lead] promotes the reaction [[[cupric chloride results in increased abundance of Copper] which affects cellular copper ion homeostasis] which results in increased abundance of Copper], in Neurons, Cell Line, Transformed (PMID 40010429)
- [lead acetate results in increased abundance of Lead] which affects cellular copper ion homeostasis, in Neurons, Cell Line, Transformed (PMID 40010429)
- [[lead acetate results in increased abundance of Lead] which affects cellular copper ion homeostasis] which results in increased abundance of Copper, in Neurons, Cell Line, Transformed (PMID 40010429)
- lead acetate results in decreased cellular metabolic process, in Embryonic Stem Cells (PMID 31715224)
- [[lead acetate results in increased abundance of Lead] co-treated with [cupric chloride results in increased abundance of Copper]] results in decreased cellular metabolic process, in Neurons, Cell Line, Transformed (PMID 40010429)
- [lead acetate results in increased abundance of Lead] which results in decreased cellular metabolic process, in Epididymis, Spermatozoa (PMID 32142724, 34508822)
- [lead acetate results in increased abundance of Lead] which results in decreased cellular metabolic process, in Hippocampus, Neurons, Cell Line (PMID 32344020)
- [lead acetate results in increased abundance of Lead] which results in decreased cellular metabolic process, in Spermatozoa (PMID 36484981)
- [lead acetate results in increased abundance of Lead] which results in decreased cellular metabolic process, in Sertoli Cells, Cell Line, Transformed (PMID 38157908)
- MIR106B mRNA affects the reaction [[lead acetate results in increased abundance of Lead] which results in decreased cellular metabolic process], in Hippocampus, Neurons, Cell Line (PMID 32344020)
- Taurine inhibits the reaction [[lead acetate results in increased abundance of Lead] which results in decreased cellular metabolic process], in Spermatozoa (PMID 36484981)
- XIAP protein affects the reaction [MIR106B mRNA affects the reaction [[lead acetate results in increased abundance of Lead] which results in decreased cellular metabolic process]], in Hippocampus, Neurons, Cell Line (PMID 32344020)
- [Zinc Acetate results in increased abundance of Zinc] inhibits the reaction [[lead acetate results in increased abundance of Lead] which results in decreased cellular metabolic process], in Epididymis, Spermatozoa (PMID 34508822)
- [lead acetate results in increased abundance of Lead] which results in increased cellular response to DNA damage stimulus, in Spermatozoa (PMID 32142724)
- [lead acetate results in increased abundance of Lead] which results in increased cellular response to DNA damage stimulus, in Epididymis, Spermatozoa (PMID 34508822)
- [Zinc Acetate results in increased abundance of Zinc] inhibits the reaction [[lead acetate results in increased abundance of Lead] which results in increased cellular response to DNA damage stimulus], in Epididymis, Spermatozoa (PMID 34508822)
- [lead acetate results in increased abundance of Lead] which results in increased cellular response to lead ion, in Hippocampus (PMID 32458983)
- [[lead acetate results in increased abundance of Lead] which results in increased cellular response to oxidative stress] which results in increased abundance of 8-Hydroxy-2'-Deoxyguanosine, in Hippocampus (PMID 32058320)
- [lead acetate results in increased abundance of Lead] which results in decreased central nervous system myelination, in Lateral Ventricles, Corpus Callosum, Myelin Sheath (PMID 39150886)
- lead acetate affects creatinine metabolic process, in Serum (PMID 23428833)
- Nimodipine inhibits the reaction [lead acetate affects creatinine metabolic process], in Serum (PMID 23428833)
- Verapamil inhibits the reaction [lead acetate affects creatinine metabolic process], in Serum (PMID 23428833)
- [lead acetate results in increased abundance of Lead] which results in increased detection of oxidative stress, in Testis (PMID 36484981)
- [lead acetate results in increased abundance of Lead] which results in increased detection of oxidative stress, in Spermatozoa (PMID 36484981)
- [lead acetate results in increased abundance of Lead] which results in increased detection of oxidative stress, in Liver (PMID 38180308)
- [[lead acetate results in increased abundance of Lead] which results in increased detection of oxidative stress] which results in decreased abundance of Glutathione, in Testis (PMID 36484981)
- [[lead acetate results in increased abundance of Lead] which results in increased detection of oxidative stress] which results in decreased abundance of Glutathione, in Spermatozoa (PMID 36484981)
- [[lead acetate results in increased abundance of Lead] which results in increased detection of oxidative stress] which results in increased abundance of Glutathione Disulfide, in Testis (PMID 36484981)
- [[lead acetate results in increased abundance of Lead] which results in increased detection of oxidative stress] which results in increased abundance of Glutathione Disulfide, in Spermatozoa (PMID 36484981)
- [[lead acetate results in increased abundance of Lead] which results in increased detection of oxidative stress] which results in increased abundance of Malondialdehyde, in Liver (PMID 38180308)
- [[lead acetate results in increased abundance of Lead] which results in increased detection of oxidative stress] which results in increased abundance of Reactive Oxygen Species, in Testis (PMID 36484981)
- [[lead acetate results in increased abundance of Lead] which results in increased detection of oxidative stress] which results in increased abundance of Reactive Oxygen Species, in Spermatozoa (PMID 36484981)
- [[lead acetate results in increased abundance of Lead] which results in increased detection of oxidative stress] which results in increased abundance of Thiobarbituric Acid Reactive Substances, in Testis (PMID 36484981)
- [[lead acetate results in increased abundance of Lead] which results in increased detection of oxidative stress] which results in increased abundance of Thiobarbituric Acid Reactive Substances, in Spermatozoa (PMID 36484981)
- [[lead acetate results in increased abundance of Lead] which results in increased detection of oxidative stress] which results in increased protein oxidation, in Testis (PMID 36484981)
- [[lead acetate results in increased abundance of Lead] which results in increased detection of oxidative stress] which results in increased protein oxidation, in Spermatozoa (PMID 36484981)
- [[Microplastics results in increased abundance of [Polyvinyl Chloride co-treated with Polyethylene]] co-treated with [lead acetate results in increased abundance of Lead]] results in increased detection of oxidative stress, in Liver (PMID 38180308)
- [[[Microplastics results in increased abundance of [Polyvinyl Chloride co-treated with Polyethylene]] co-treated with [lead acetate results in increased abundance of Lead]] results in increased detection of oxidative stress] which results in increased abundance of Malondialdehyde, in Liver (PMID 38180308)
- [Microplastics results in increased abundance of [Polyvinyl Chloride co-treated with Polyethylene]] promotes the reaction [[[lead acetate results in increased abundance of Lead] which results in increased detection of oxidative stress] which results in increased abundance of Malondialdehyde], in Liver (PMID 38180308)
- Taurine inhibits the reaction [[[lead acetate results in increased abundance of Lead] which results in increased detection of oxidative stress] which results in decreased abundance of Glutathione], in Testis (PMID 36484981)
- Taurine inhibits the reaction [[[lead acetate results in increased abundance of Lead] which results in increased detection of oxidative stress] which results in decreased abundance of Glutathione], in Spermatozoa (PMID 36484981)
- Taurine inhibits the reaction [[[lead acetate results in increased abundance of Lead] which results in increased detection of oxidative stress] which results in increased abundance of Glutathione Disulfide], in Testis (PMID 36484981)
- Taurine inhibits the reaction [[[lead acetate results in increased abundance of Lead] which results in increased detection of oxidative stress] which results in increased abundance of Glutathione Disulfide], in Spermatozoa (PMID 36484981)
- Taurine inhibits the reaction [[[lead acetate results in increased abundance of Lead] which results in increased detection of oxidative stress] which results in increased abundance of Reactive Oxygen Species], in Testis (PMID 36484981)
- Taurine inhibits the reaction [[[lead acetate results in increased abundance of Lead] which results in increased detection of oxidative stress] which results in increased abundance of Reactive Oxygen Species], in Spermatozoa (PMID 36484981)
- Taurine inhibits the reaction [[[lead acetate results in increased abundance of Lead] which results in increased detection of oxidative stress] which results in increased abundance of Thiobarbituric Acid Reactive Substances], in Testis (PMID 36484981)
- Taurine inhibits the reaction [[[lead acetate results in increased abundance of Lead] which results in increased detection of oxidative stress] which results in increased abundance of Thiobarbituric Acid Reactive Substances], in Spermatozoa (PMID 36484981)
- Taurine inhibits the reaction [[[lead acetate results in increased abundance of Lead] which results in increased detection of oxidative stress] which results in increased protein oxidation], in Testis (PMID 36484981)
- Taurine inhibits the reaction [[[lead acetate results in increased abundance of Lead] which results in increased detection of oxidative stress] which results in increased protein oxidation], in Spermatozoa (PMID 36484981)
- lead acetate affects DNA methylation, in Hippocampus (PMID 25530354)
- [lead acetate results in increased abundance of Lead] which affects DNA methylation on cytosine, in Heart (PMID 33445541)
- [[lead acetate results in increased abundance of Lead] which affects DNA methylation on cytosine] which results in decreased methylation of CYP26C1 promoter, in Heart (PMID 33445541)
- [[lead acetate results in increased abundance of Lead] which affects DNA methylation on cytosine] which results in decreased methylation of DNAH10 exon, in Heart (PMID 33445541)
- [[lead acetate results in increased abundance of Lead] which affects DNA methylation on cytosine] which results in decreased methylation of ETV4 exon, in Heart (PMID 33445541)
- [[lead acetate results in increased abundance of Lead] which affects DNA methylation on cytosine] which results in decreased methylation of HUWE1 exon, in Heart (PMID 33445541)
- [[lead acetate results in increased abundance of Lead] which affects DNA methylation on cytosine] which results in decreased methylation of NOLC1 promoter, in Heart (PMID 33445541)
- [[lead acetate results in increased abundance of Lead] which affects DNA methylation on cytosine] which results in decreased methylation of PDZRN3 intron, in Heart (PMID 33445541)
- [[lead acetate results in increased abundance of Lead] which affects DNA methylation on cytosine] which results in decreased methylation of PTP4A3 intron, in Heart (PMID 33445541)
- [[lead acetate results in increased abundance of Lead] which affects DNA methylation on cytosine] which results in decreased methylation of SPAG16 intron, in Heart (PMID 33445541)
- [[lead acetate results in increased abundance of Lead] which affects DNA methylation on cytosine] which results in decreased methylation of TBX3OS2 intron, in Heart (PMID 33445541)
- [[lead acetate results in increased abundance of Lead] which affects DNA methylation on cytosine] which results in decreased methylation of ZDHHC14 intron, in Heart (PMID 33445541)
- [[lead acetate results in increased abundance of Lead] which affects DNA methylation on cytosine] which results in increased methylation of CAMKK2 intron, in Heart (PMID 33445541)
- [[lead acetate results in increased abundance of Lead] which affects DNA methylation on cytosine] which results in increased methylation of CRYBG1 intron, in Heart (PMID 33445541)
- [[lead acetate results in increased abundance of Lead] which affects DNA methylation on cytosine] which results in increased methylation of GRIK2 intron, in Heart (PMID 33445541)
- [[lead acetate results in increased abundance of Lead] which affects DNA methylation on cytosine] which results in increased methylation of HDAC7 promoter, in Heart (PMID 33445541)
- [[lead acetate results in increased abundance of Lead] which affects DNA methylation on cytosine] which results in increased methylation of KIF5A intron, in Heart (PMID 33445541)
- [[lead acetate results in increased abundance of Lead] which affects DNA methylation on cytosine] which results in increased methylation of LRCH1 intron, in Heart (PMID 33445541)
- [[lead acetate results in increased abundance of Lead] which affects DNA methylation on cytosine] which results in increased methylation of NRK intron, in Heart (PMID 33445541)
- [[lead acetate results in increased abundance of Lead] which affects DNA methylation on cytosine] which results in increased methylation of OTULIN intron, in Heart (PMID 33445541)
- [[lead acetate results in increased abundance of Lead] which affects DNA methylation on cytosine] which results in increased methylation of PCYT1B intron, in Heart (PMID 33445541)
- [[lead acetate results in increased abundance of Lead] which affects DNA methylation on cytosine] which results in increased methylation of PCYT1B promoter, in Heart (PMID 33445541)
- [[lead acetate results in increased abundance of Lead] which affects DNA methylation on cytosine] which results in increased methylation of PITPNC1 intron, in Heart (PMID 33445541)
- [[lead acetate results in increased abundance of Lead] which affects DNA methylation on cytosine] which results in increased methylation of STAT5B intron, in Heart (PMID 33445541)
- [[lead acetate results in increased abundance of Lead] which affects DNA methylation on cytosine] which results in increased methylation of TNRC6A exon, in Heart (PMID 33445541)
- [[lead acetate results in increased abundance of Lead] which affects DNA methylation on cytosine] which results in increased methylation of TNRC6A intron, in Heart (PMID 33445541)
- [[lead acetate results in increased abundance of Lead] which affects DNA methylation on cytosine] which results in increased methylation of UNC5CL 3' UTR, in Heart (PMID 33445541)
- [[lead acetate results in increased abundance of Lead] which affects DNA methylation on cytosine] which results in increased methylation of UNC5CL intron, in Heart (PMID 33445541)
- [lead acetate results in increased abundance of Lead] which affects DNA methylation on cytosine within a CG sequence, in Hippocampus (PMID 29481626)
- [lead acetate results in increased abundance of Lead] which affects DNA methylation on cytosine within a CG sequence, in Frontal Lobe (PMID 29481626)
- [lead acetate results in increased abundance of Lead] which affects DNA methylation or demethylation, in Heart (PMID 33445541)
- [[lead acetate results in increased abundance of Lead] which affects endoplasmic reticulum calcium ion homeostasis] which affects the localization of Calcium, in Microglia, Cell Line, Endoplasmic Reticulum (PMID 36308466)
- [lead acetate results in increased abundance of Lead] which affects glucose metabolic process, in Testis (PMID 34508822)
- [[lead acetate results in increased abundance of Lead] which affects glucose metabolic process] which results in decreased abundance of Glucose, in Testis (PMID 34508822)
- [Zinc Acetate results in increased abundance of Zinc] inhibits the reaction [[[lead acetate results in increased abundance of Lead] which affects glucose metabolic process] which results in decreased abundance of Glucose], in Testis (PMID 34508822)
- lead acetate results in increased glutathione derivative biosynthetic process, in Erythrocytes (PMID 22033380)
- [S-allylcysteine co-treated with Clotrimazole] inhibits the reaction [lead acetate results in increased glutathione derivative biosynthetic process], in Erythrocytes (PMID 22033380)
- S-allylcysteine inhibits the reaction [lead acetate results in increased glutathione derivative biosynthetic process], in Erythrocytes (PMID 22033380)
- [cupric chloride results in increased abundance of Copper] promotes the reaction [[[lead acetate results in increased abundance of Lead] which affects glutathione metabolic process] which results in decreased abundance of Glutathione], in Neurons, Cell Line, Transformed (PMID 40010429)
- Curcumin inhibits the reaction [lead acetate affects glutathione metabolic process], in Blood (PMID 23292317)
- Curcumin inhibits the reaction [lead acetate affects glutathione metabolic process], in Kidney (PMID 23292317)
- Curcumin inhibits the reaction [lead acetate affects glutathione metabolic process], in Liver (PMID 23292317)
- Curcumin inhibits the reaction [[lead acetate affects glutathione metabolic process] which results in decreased abundance of Glutathione], in Liver (PMID 23292317)
- Curcumin inhibits the reaction [[lead acetate affects glutathione metabolic process] which results in decreased abundance of Glutathione], in Blood (PMID 23292317)
- Curcumin inhibits the reaction [[lead acetate affects glutathione metabolic process] which results in increased abundance of Glutathione Disulfide], in Kidney (PMID 23292317)
- Curcumin inhibits the reaction [[lead acetate affects glutathione metabolic process] which results in increased abundance of Glutathione Disulfide], in Liver (PMID 23292317)
- Fatty Acids, Omega-3 inhibits the reaction [lead acetate results in increased glutathione metabolic process], in Brain (PMID 35527006)
- Fatty Acids, Omega-3 inhibits the reaction [[lead acetate results in increased glutathione metabolic process] which results in decreased abundance of Glutathione], in Brain (PMID 35527006)
- Glycine inhibits the reaction [lead acetate results in increased glutathione metabolic process], in Testis (PMID 36088639)
- Glycine inhibits the reaction [lead acetate results in increased glutathione metabolic process], in Spermatozoa (PMID 36088639)
- Glycine inhibits the reaction [[lead acetate results in increased glutathione metabolic process] which results in decreased abundance of Glutathione], in Testis (PMID 36088639)
- Glycine inhibits the reaction [[lead acetate results in increased glutathione metabolic process] which results in decreased abundance of Glutathione], in Spermatozoa (PMID 36088639)
- Glycine inhibits the reaction [[lead acetate results in increased glutathione metabolic process] which results in increased abundance of Glutathione Disulfide], in Testis (PMID 36088639)
- Glycine inhibits the reaction [[lead acetate results in increased glutathione metabolic process] which results in increased abundance of Glutathione Disulfide], in Spermatozoa (PMID 36088639)
- lead acetate affects glutathione metabolic process, in Kidney (PMID 23292317, 23428833)
- lead acetate affects glutathione metabolic process, in Blood (PMID 23292317)
- lead acetate affects glutathione metabolic process, in Liver (PMID 23292317)
- [lead acetate affects glutathione metabolic process] which results in decreased abundance of Glutathione, in Liver (PMID 23292317)
- [lead acetate affects glutathione metabolic process] which results in decreased abundance of Glutathione, in Blood (PMID 23292317)
- [lead acetate affects glutathione metabolic process] which results in increased abundance of Glutathione Disulfide, in Brain (PMID 23292317)
- [lead acetate affects glutathione metabolic process] which results in increased abundance of Glutathione Disulfide, in Kidney (PMID 23292317)
- [lead acetate affects glutathione metabolic process] which results in increased abundance of Glutathione Disulfide, in Liver (PMID 23292317)
- [lead acetate results in increased abundance of Lead] promotes the reaction [[[cupric chloride results in increased abundance of Copper] which affects glutathione metabolic process] which results in decreased abundance of Glutathione], in Neurons, Cell Line, Transformed (PMID 40010429)
- [lead acetate results in increased abundance of Lead] which affects glutathione metabolic process, in Testis (PMID 34508822)
- [lead acetate results in increased abundance of Lead] which affects glutathione metabolic process, in Neurons, Cell Line, Transformed (PMID 40010429)
- [[lead acetate results in increased abundance of Lead] which affects glutathione metabolic process] which results in decreased abundance of Glutathione, in Testis (PMID 34508822)
- [[lead acetate results in increased abundance of Lead] which affects glutathione metabolic process] which results in decreased abundance of Glutathione, in Neurons, Cell Line, Transformed (PMID 40010429)
- lead acetate results in increased glutathione metabolic process, in Liver (PMID 30623991)
- lead acetate results in increased glutathione metabolic process, in Testis (PMID 36088639)
- lead acetate results in increased glutathione metabolic process, in Brain (PMID 35527006)
- lead acetate results in increased glutathione metabolic process, in Spermatozoa (PMID 36088639)
- [lead acetate results in increased glutathione metabolic process] which results in decreased abundance of Glutathione, in Liver (PMID 30623991)
- [lead acetate results in increased glutathione metabolic process] which results in decreased abundance of Glutathione, in Testis (PMID 36088639)
- [lead acetate results in increased glutathione metabolic process] which results in decreased abundance of Glutathione, in Brain (PMID 35527006)
- [lead acetate results in increased glutathione metabolic process] which results in decreased abundance of Glutathione, in Spermatozoa (PMID 36088639)
- [lead acetate results in increased glutathione metabolic process] which results in increased abundance of Glutathione Disulfide, in Testis (PMID 36088639)
- [lead acetate results in increased glutathione metabolic process] which results in increased abundance of Glutathione Disulfide, in Spermatozoa (PMID 36088639)
- Nimodipine inhibits the reaction [lead acetate affects glutathione metabolic process], in Kidney (PMID 23428833)
- Verapamil inhibits the reaction [lead acetate affects glutathione metabolic process], in Kidney (PMID 23428833)
- [Zinc Acetate results in increased abundance of Zinc] inhibits the reaction [[[lead acetate results in increased abundance of Lead] which affects glutathione metabolic process] which results in decreased abundance of Glutathione], in Testis (PMID 34508822)
- lead acetate results in decreased lactate biosynthetic process, in Sertoli Cells, Cell Line (PMID 30615929)
- lead acetate results in decreased lactate dehydrogenase activity, in Sertoli Cells, Cell Line (PMID 30615929)
- [lead acetate results in increased abundance of Lead] which results in decreased lactate dehydrogenase activity, in Testis (PMID 34508822)
- [Zinc Acetate results in increased abundance of Zinc] inhibits the reaction [[lead acetate results in increased abundance of Lead] which results in decreased lactate dehydrogenase activity], in Testis (PMID 34508822)
- [lead acetate results in increased abundance of Lead] which affects lactate metabolic process, in Testis (PMID 34508822)
- [[lead acetate results in increased abundance of Lead] which affects lactate metabolic process] which results in decreased abundance of Lactic Acid, in Testis (PMID 34508822)
- [Zinc Acetate results in increased abundance of Zinc] inhibits the reaction [[[lead acetate results in increased abundance of Lead] which affects lactate metabolic process] which results in decreased abundance of Lactic Acid], in Testis (PMID 34508822)
- lead acetate results in decreased lactic acid secretion, in Sertoli Cells, Cell Line (PMID 30615929)
- [[Zinc Acetate results in increased abundance of Zinc] which affects lead ion transport] results in decreased uptake of [lead acetate results in increased abundance of Lead], in Blood (PMID 34508822)
- [[Zinc Acetate results in increased abundance of Zinc] which affects lead ion transport] results in decreased uptake of [lead acetate results in increased abundance of Lead], in Testis (PMID 34508822)
- [lead acetate results in increased abundance of Lead] which results in decreased learning (PMID 36308466)
- N-(1,2,3,5,6,7-hexahydro-S-indacen-4-ylcarbamoyl)-4-(2-hydroxy-2-propanyl)-2-furansulfonamide inhibits the reaction [[lead acetate results in increased abundance of Lead] which results in decreased learning] (PMID 36308466)
- NLRP3 gene mutant form inhibits the reaction [[lead acetate results in increased abundance of Lead] which results in decreased learning] (PMID 36308466)
- [lead acetate results in increased abundance of Lead] which results in decreased learning or memory, in Hippocampus (PMID 32058320)
- [lead acetate results in increased abundance of Lead] which results in increased leukocyte migration involved in inflammatory response, in Liver (PMID 38180308)
- [[Microplastics results in increased abundance of [Polyvinyl Chloride co-treated with Polyethylene]] co-treated with [lead acetate results in increased abundance of Lead]] results in increased leukocyte migration involved in inflammatory response, in Liver (PMID 38180308)
- [[lead acetate co-treated with Lead] affects lipid catabolic process] which results in increased abundance of Malondialdehyde, in Testis (PMID 34508822)
- [lead acetate results in increased abundance of Lead] which affects lipid catabolic process, in Testis (PMID 34508822)
- [Zinc Acetate results in increased abundance of Zinc] inhibits the reaction [[[lead acetate co-treated with Lead] affects lipid catabolic process] which results in increased abundance of Malondialdehyde], in Testis (PMID 34508822)
- [[Microplastics results in increased abundance of [Polyvinyl Chloride co-treated with Polyethylene]] co-treated with [lead acetate results in increased abundance of Lead]] affects lipid metabolic process, in Serum (PMID 38180308)
